Enzyme: pakB
Organism: Dictyostelium discoideum
Source: iPTMnet
Note: the organism is that of the substrates

Substrates (phosphorylation sites) (1):
- pakB (PAKA subfamily protein kinase): S8 (UniProt); PMID 9774403
